# NEDD8 (NEDD8 ubiquitin like modifier)

Organism: Homo sapiens
Source: PhosphoSitePlus regulatory sites

Modified sites with a known effect (5):
- K11 acetylation: KVKTLTGkEIEIDIE | domain ubiquitin | function: molecular association, regulation | protein binding: PARP1 (induced) | PMID 30804002
- K22 acetylation: IDIEPTDkVERIKER | domain ubiquitin | function: molecular association, regulation | protein binding: PARP1 (induced) | PMID 30804002
- K33 acetylation: IKERVEEkEGIPPQQ | function: molecular association, regulation | protein binding: PARP1 (induced) | PMID 30804002
- K48 acetylation: QRLIYSGkQMNDEKT | domain ubiquitin | function: molecular association, regulation | protein binding: PARP1 (induced) | PMID 30804002
- S65 phosphorylation: DYKILGGsVLHLVLA | domain ubiquitin | function: molecular association, regulation; protein conformation | protein binding: PARK2 (induced); HSP70 (induced) | note: induces phosphorylation, activation and autoubiquitylation of Parkin | PMID 34642328

Protein type: Ubiquitin-like modifier
UniProt: Q15843
